Glycine biosynthesis in Synechococcus sp. (strain RCC307)

Class: Amino-acid biosynthesis

Sub-pathway: glycine from L-serine
Step 1 of 1: Serine hydroxymethyltransferase, gene glyA (SynRCC307_2328), UniProt A5GWH2, EC 2.1.2.1
  (6R)-5,10-methylene-5,6,7,8-tetrahydrofolate + glycine + H2O = (6S)-5,6,7,8-tetrahydrofolate + L-serine [RHEA:15481]
  Cofactors: pyridoxal 5'-phosphate
  Location: Cytoplasm
  Evidence for the pathway: by sequence model
